Orthophosphate (Homo sapiens): relations recorded in INOH
These relations were computed from reaction records, so a cited paper may support only one of the underlying steps. Where INOH names a whole class, such as kinases, every member is listed, tested or not.

Orthophosphate is used to produce 2-Deoxy-D-ribose 1-phosphate; ATP; Citric acid; D-Ribose 1-phosphate; L-glutamic acid; Pyruvic acid; adenine; ammonia; coenzyme A; guanine; hypoxanthine; succinic acid; thymine; uracil.
Orthophosphate reacts with ADP.